EC 3.6.1.15: nucleoside-triphosphate phosphatase (BRENDA) (part 1 of 3)
Reaction: a nucleoside triphosphate + H2O = a nucleoside diphosphate + phosphate
Class: Hydrolases > Acting on acid anhydrides > In phosphorus-containing anhydrides
Synonyms: More, nucleoside triphosphate phosphohydrolase, nucleoside-5-triphosphate phosphohydrolase, nucleoside 5-triphosphatase, phosphatase, nucleoside tri-, NS3, GP086L protein, M86L protein, MC100R, NTPase, NTPDase2, NTPDase1, SHVp41, polypeptide p41, nucleic acid-independent nucleoside triphosphatase, NTPase/helicase, nucleoside triphosphatase (NTPase)/helicase, PilB, PilU, PilT, nonstructural protein 13, nsp13, P-loop NTPase, KAP NTPase, kinase D interacting substance of 220 kDa, Kidins220, ankyrin repeat-rich membrane spanning protein, PVX CP, PVx coat protein, nucleoside triphosphatase, YtkD, PVA CP, PVA coat protein, DEAH-box splicing factor Prp22, DEAH-box Prp22 protein, germ-cell-specific leucine-rich repeat protein, NALP14, nucleotide 5'-triphosphatase, protein NS3, NS3 protein, NS3FL, human cancer-related nucleoside triphosphatase, non-specific nucleoside triphosphatase, HCR-NTPase, type IV pilus motor protein, T4P motor protein, NTPDase, Rad55B, Sso0909, DR_0079, nucleoside triphosphate diphosphohydrolase, nucleoside triphosphate diphosphohydrolase 1, nucleoside triphosphate hydrolase, NTPase-I, NTPDase 1, nucleoside-triphosphatase 1, NTPase 1, NTP3, nucleoside triphosphate hydrolases I, nucleoside-triphosphatase 2, NTPase 2, NTP1, nucleoside triphosphate hydrolases II, NTPase-II, DExH-Box NTPase, HrpB, RNA-dependent nucleoside triphosphatase, HrpB NTPase, LDBPK_100150, LdNTPDase2, LINF_150005200, LiNTPDase1, LMXM_15_0030, LmxNTPDase1, LMXM_10_0170, LmxNTPDase2, nucleoside triphosphate diphospho-hydrolase, nucleoside triphosphate phosphohydrolase I, NPH I, Mg2+-dependent NTPase, AAA-type nucleoside triphosphatase phosphohydrolase, Msm0858, cell division control protein Cdc48
BRENDA pathways: oxidative phosphorylation; pyrimidine metabolism
KEGG pathways: Biosynthesis of secondary metabolites; Purine metabolism; Pyrimidine metabolism; Thiamine metabolism
MetaCyc pathways: ATP biosynthesis; UTP and CTP dephosphorylation I; pyrimidine deoxyribonucleotides biosynthesis from CTP; pyrimidine deoxyribonucleotides de novo biosynthesis I; pyrimidine deoxyribonucleotides de novo biosynthesis III; pyrimidine deoxyribonucleotides de novo biosynthesis IV

Vianna, A.L. Interaction of calcium and magnesium in activating and inhibiting the nucleoside triphosphatase of sarcoplasmic reticulum vesicles (1975), Biochim. Biophys. Acta, 410, 389-406.
Organisms: Oryctolagus cuniculus
Natural substrates and products: NTP + H2O -> NDP + phosphate
Substrates and products: ATP + H2O -> ADP + phosphate (ATP in form of MgATP2-)
Metals and ions: Ca2+; Mg2+
Inhibitors (-): Ca2+ (at high concentrations)
KM: 0.0185 mM for MgATP2- (concentration of MgATP2- higher than 0.006 mM)
Localisation: sarcoplasmic reticulum
Source tissue: skeletal muscle

Schröder, H.C.; Rottmann, M.; Bachmann, M.; Muller, W.E.G. Purification and characterization of the major nucleoside triphosphatase from rat liver nuclear envelopes (1986), J. Biol. Chem., 261, 663-668.
Organisms: Rattus norvegicus
Metals and ions: Ca2+ (activates at low concentrations); Mg2+
Inhibitors (-): beta,gamma-methylene-ATP; formononetin 7-O-glucoside; iodoacetamide; N-ethylmaleimide; NaF; oligomycin; p-hydroxymercuribenzoate; Phenylarsine oxide; Proflavine
Specific activity: 25.4 µmol/min/mg
Localisation: nuclear envelope
Source tissue: liver
Molecular weight: 40000 Da (SDS-PAGE)
pH optimum: 8.6
Temperature optimum: 34 °C
Storage: -20°C, 3 months, 10% loss of activity
Purification: partial

Clawson, G.A.; Woo, C.H.; Button, J.; Smuckler, E.A. Photoaffinity labeling of the major nucleosidetriphosphatase of rat liver nuclear envelope (1984), Biochemistry, 23, 3501-3507.
Organisms: Rattus norvegicus
Substrates and products: ATP + H2O -> ADP + phosphate
KM: 0.26 mM for ATP
Source tissue: liver
Molecular weight: 46000 Da (SDS-PAGE)

Paoletti, E.; Moos, B. Two nucleic acid-dependent nucleoside triphosphate phosphohydrolases from vaccinia virus. Nucleotide substrate and polynucleotide cofactor specificities (1974), J. Biol. Chem., 249, 3281-3286.
Organisms: Vaccinia virus
Natural substrates and products: NTP + H2O -> NDP + phosphate
Metals and ions: Mg2+; Mn2+
Activators (+): Polynucleotide (denatured DNA and RNA, synthetic RNA and DNA hybrids)
Purification: phosphohydrolase II

Harper, F.; Lamy, F.; Calvert, R. Some properties of a Ca2+- and (or) Mg2+-requiring nucleoside di- and tri-phosphatase(s) associated with the membranes of rat pancreatic zymogen granules (1978), Can. J. Biochem., 56, 565-567.
Organisms: Rattus norvegicus
Natural substrates and products: NTP + H2O -> NDP + phosphate
Substrates and products: NDP + H2O -> NMP + phosphate
Metals and ions: Ca2+; Mg2+
Inhibitors (-): Sodium fluoride
Specific activity: 1.9 µmol/min/mg
Localisation: membrane
Source tissue: pancreas
pH optimum: 8-8.2
Temperature optimum: 44 °C

Chen, Y.R.; Roux, S.J. Characterization of nucleoside triphosphatase activity in isolated pea nuclei and its photoreversible regulation by light (1986), Plant Physiol., 81, 609-613.
Organisms: Pisum sativum
Organism: pea

McCarty, D.R.; Selman, B. Partial purification of a nucleoside triphosphatase from the inner membrane of the chloroplast envelope of pea (1986), Arch. Biochem. Biophys., 248, 523-531.
Organisms: Pisum sativum
Localisation: membrane
Organism: pea

McCarty, D.R.; Selman, B. Properties of a partially purified nucleoside triphosphatase (NTPase) from the chloroplast envelope of pea (1986), Plant Physiol., 80, 908-912.
Organisms: Pisum sativum
Protein: pea
Localisation: membrane

Chen, Y.R.; Datta, N.; Roux, S.J. Purification and partial characterization of a calmodulin-stimulated nucleoside triphosphatase from pea nuclei (1987), J. Biol. Chem., 262, 10689-10694.
Organisms: Pisum sativum
Protein: pea

Plesner L.; Juul B.; Scriver E.; Aalkjaer C. Characterisation of Ca2+ or Mg2+-dependent nucleoside triphosphatase from rat mesenteric small arteries (1991), Biochim. Biophys. Acta, 1067, 191-200.
Organisms: Rattus norvegicus
Natural substrates and products: NTP + H2O -> NDP + phosphate
Metals and ions: Ca2+; Cs+ (at concentration below 20 mM); K+ (activates at concentration below 20 mM); Mg2+; Na+ (activates at concentration below 20 mM); Rb+ (activates at concentration below 20 mM)
Activators (+): choline (activates at concentration below 20 mM)
Inhibitors (-): choline (at concentration above 20 mM); Cs+ (at concentration above 20 mM); K+ (at concentration above 20 mM); Na+ (at concentration above 20 mM); Rb+ (at concentration above 20 mM)
Localisation: membrane
Source tissue: mesenteric artery (small mesenteric artery)

Pfister T.; Wimmer E. Characterization of the nucleoside triphosphatase activity of poliovirus protein 2C reveals a mechanism by which guanidine inhibits poliovirus replication (1999), J. Biol. Chem., 274, 6992-7001.
Organisms: Enterovirus C
Natural substrates and products: NTP + H2O -> NDP + phosphate
Substrates and products: ATP + H2O -> ADP + phosphate
Inhibitors (-): guanidine hydrochloride
KM: 0.7 mM for ATP
Cloning: expression as glutathione S-transferase fusion protein in Escherichia coli

Dahlmann N.; Kirchgesser M. Acid nucleoside triphosphatase: partial purification and characterization of a new enzyme from human serum (1990), Biochem. Int., 20, 317-327.
Organisms: Homo sapiens
Substrates and products: TTP + H2O -> TDP + phosphate
KM: 0.04 mM for dTTP
Source tissue: serum
Molecular weight: 75000 Da (gel filtration)
pH optimum: 3
Temperature optimum: 44 °C
Temperature range: 20-44 °C

Zhang, N.; Chen, H.M.; Koch, V.; Schmitz, H.; Minczuk, M.; Stepien, P.; Fattom, A.I.; Naso, R.B.; Kalicharran, K.; Borowski, P.; Hosmane, R.S. Potent inhibition of NTPase/helicase of the West Nile Virus by ring-expanded ("fat") nucleoside analogues (2003), J. Med. Chem., 46, 4776-4789.
Organisms: West Nile virus
Substrates and products: ATP + H2O -> ADP + phosphate; helicase activity with RNA duplex
Activators (+): 4,5-dihydro-8H-6-(N-phenyl)amino-1-(beta-D-ribofuranosyl)imidazo[4,5-e][1,3]diazepine-4,8-dione (activates)
Inhibitors (-): 4,5-dihydro-8H-6-(N-decyl)amino-1-(beta-D-ribofuranosyl)imidazo[4,5-e][1,3]diazepine-4,8-dione (IC50: 30-100 mg/l); 4,5-dihydro-8H-6-(N-dodecyl)amino-1-(beta-D-ribofuranosyl)imidazo[4,5-e][1,3]diazepine-4,8-dione (IC50: 1-3 mg/l); 4,5-dihydro-8H-6-(N-dodecylamino)-1-(2'-deoxy-alpha-D-erythropentofuranosyl)imidazo[4,5-e][1,3]diazepine-4,8-dione (IC50: 3-10 mg/l); 4,5-dihydro-8H-6-(N-dodecylamino)-1-(2'-deoxy-beta-D-erythropentofuranosyl)imidazo[4,5-e][1,3]diazepine-4,8-dione (IC50: 3-10 mg/l); 4,5-dihydro-8H-6-(N-hexadecyl)amino-1-(beta-D-ribofuranosyl)imidazo[4,5-e][1,3]diazepine-4,8-dione (IC50: 250 mg/l); 4,5-dihydro-8H-6-(N-octadecyl)amino-1-(beta-D-ribofuranosyl)imidazo[4,5-e][1,3]diazepine-4,8-dione (IC50: 5.0 mg/l); 4,5-dihydro-8H-6-(N-tetradecyl)amino-1-(beta-D-ribofuranosyl)imidazo[4,5-e][1,3]diazepine-4,8-dione (IC50: 3-10 mg/l)
Names used: NTPase/helicase

Locatelli, G.A.; Gosselin, G.; Spadari, S.; Maga, G. Hepatitis C virus NS3 NTPase/helicase:different stereoselectivity in nucleoside triphosphate utilisation suggests that NTPase and helicase activities are coupled by a nucleotide-dependent rate limiting step (2001), J. Mol. Biol., 313, 683-694.
Organisms: Hepacivirus C
Natural substrates and products: multifunctional protein, possessing protease, NTPase and helicase activities. These activities are essential for the virus life cycle
Substrates and products: 2',3'-didehydro-thymidine triphosphate + H2O -> 2',3'-didehydro-thymidine diphosphate + phosphate; 3'-azido-2',3'-dideoxythymidine triphosphate + H2O -> 3'-azido-2',3'-dideoxythymidine diphosphate + phosphate; ATP + H2O -> ADP + phosphate; dATP + H2O -> dADP + phosphate; dCTP + H2O -> dCDP + phosphate; ddCTP + H2O -> ddCDP + phosphate; ddTTP + H2O -> ddTDP + phosphate; dTTP + H2O -> TDP + phosphate; L-dATP + H2O -> L-dADP + phosphate; L-dCTP + H2O -> CDP + phosphate; L-dTTP + H2O -> L-dTDP + phosphate; multifunctional protein, possessing protease, NTPase and helicase activities. Different stereoselectivity in nucleoside triphosphate utilisation suggests that NTPase and helicase activities are coupled by a nucleotide-dependent rate limiting step
Inhibitors (-): 2',3'-didehydro-thymidine triphosphate (competitive to ATP); 2',3'-dideoxy-5-fluorocytidine triphosphate (competitive to ATP); 3'-azido-2',3'-dideoxythymidine triphosphate (competitive to ATP); ATP; dATP (competitive to ATP); dCTP (competitive to ATP); ddCTP (competitive to ATP); ddTTP (competitive to ATP); dGTP (competitive to ATP); dTTP (competitive to ATP); L-dATP (competitive to ATP); L-dCTP (competitive to ATP); L-ddCTP (competitive to ATP); L-dTTP (competitive to ATP)
Ki: 0.54 mM for ATP (pH 7.5, 25°C, inhibition of ATPase activity); 0.6 mM for dATP (pH 7.5, 25°C, inhibition of ATPase activity); 0.6 mM for 2',3'-didehydro-thymidine triphosphate (pH 7.5, 25°C, inhibition of ATPase activity); 1.2 mM for ddTTP (pH 7.5, 25°C, inhibition of ATPase activity); 1.2 mM for L-dATP (pH 7.5, 25°C, inhibition of ATPase activity); 1.3 mM for L-dTTP (pH 7.5, 25°C, inhibition of ATPase activity); 1.5 mM for L-dCTP (pH 7.5, 25°C, inhibition of ATPase activity); 2.1 mM for 3'-azido-2',3'-dideoxythymidine triphosphate (pH 7.5, 25°C, inhibition of ATPase activity); 2.3 mM for L-ddCTP (pH 7.5, 25°C, inhibition of ATPase activity); 2.5 mM for 2',3'-dideoxy-5-fluorocytidine triphosphate (pH 7.5, 25°C, inhibition of ATPase activity); 2.8 mM for dTTP (pH 7.5, 25°C, inhibition of ATPase activity); 3 mM for dCTP (pH 7.5, 25°C, inhibition of ATPase activity); 3.5 mM for dGTP (pH 7.5, 25°C, inhibition of ATPase activity); 3.8 mM for ddCTP (pH 7.5, 25°C, inhibition of ATPase activity)
KM: 0.45 mM for ATP (pH 7.5, 25°C, NTP hydrolysis-dependent helicase activity); 0.54 mM for ATP (pH 7.5, 25°C, NTPase activity); 0.8 mM for 2',3'-didehydro-thymidine triphosphate (pH 7.5, 25°C, NTP hydrolysis-dependent helicase activity); 0.8 mM for L-dATP (pH 7.5, 25°C, NTP hydrolysis-dependent helicase activity); 0.9 mM for ddTTP (pH 7.5, 25°C, NTP hydrolysis-dependent helicase activity); 2.3 mM for 3'-azido-2',3'-dideoxythymidine triphosphate (pH 7.5, 25°C, NTP hydrolysis-dependent helicase activity); 2.4 mM for dTTP (pH 7.5, 25°C, NTP hydrolysis-dependent helicase activity); 3.8 mM for ddCTP (pH 7.5, 25°C, NTP hydrolysis-dependent helicase activity); 4 mM for dCTP (pH 7.5, 25°C, NTP hydrolysis-dependent helicase activity); 6.9 mM for dATP (pH 7.5, 25°C, NTP hydrolysis-dependent helicase activity); 9.9 mM for L-dCTP (pH 7.5, 25°C, NTP hydrolysis-dependent helicase activity); 28 mM for L-dTTP (pH 7.5, 25°C, NTP hydrolysis-dependent helicase activity)
Application: medicine (considered attractive target for anti-hepatitis C virus chemoterapy)

Pfister, T.; Wimmer, E. Polypeptide p41 of a Norwalk-like virus is a nucleic acid-independent nucleoside triphosphatase (2001), J. Virol., 75, 1611-1619.
Organisms: Southampton virus
Protein: ORF1 (Q04544)
Substrates and products: ATP + H2O -> ADP + phosphate; CTP + H2O -> CDP + phosphate (about 35% of activity with ATP); GTP + H2O -> GDP + phosphate (about 90% of activity with ATP); the enzyme does not possess helicase activity; UTP + H2O -> UDP + phosphate (about 35% of activity with ATP)
Metals and ions: Mg2+ (20 mM, about 50% of the maximal activation obtained with Mn2+); Mn2+ (activates, 3.5-5 mM MnCl2 are optimal at an ATP concentration of 0.5 mM)
Inhibitors (-): CaCl2 (in presence of Mn2+, 10 mM MgCl2 inhibits 20%); MgCl2 (in presence of Mn2+, 10 mM MgCl2 inhibits 10%); NaCl (100 mM, inhibits ATP hydrolysis by 30%); polyA (inhibits to a lesser extent than polyC and polyU); polyC (1 mg/l, 70% inhibition); polyG (inhibits to a lesser extent than polyC and polyU); polyU (1 mg/l, 70% inhibition); RNA (homopolymeric RNA inhibits under otherwise optimal conditions)
kcat: 1.4 s-1 for ATP
Source tissue: viral protein is expressed in Escherichia coli cells
pH optimum: 7.2-7.5 (ATPase activity)
pH range: 6.8-8 (pH 6.8: about 90% of maximal activity, pH 8.0: about 70% of maximal activity)
Temperature optimum: 15 °C
Names used: nucleic acid-independent nucleoside triphosphatase; polypeptide p41; SHVp41

Borowski, P.; Niebuhr, A.; Mueller, O.; Bretner, M.; Felczak, K.; Kulikowski, T.; Schmitz, H. Purification and characterization of West Nile virus nucleoside triphosphatase (NTPase)/helicase: evidence for dissociation of the NTPase and helicase activities of the enzyme (2001), J. Virol., 75, 3220-3229.
Organisms: West Nile virus
Substrates and products: ATP + H2O -> ADP + phosphate; DNA duplex + H2O -> ?; helicase activity, the enzyme catalyzes the unwinding of DNA duplex
Metals and ions: K+ (100-300 mM, activation of ATPase reaction to about 200% of control); Mg2+ (required. 150% of the control at an optimum Mg2+ concentration of 1-3 mM); Na+ (100-300 mM, activation of ATPase reaction to about 200% of control)
Activators (+): O6-benzyl-N7-chloroethylguanine (weak inhibition of NTPase activity, enhances helicase activity up to 850% of control); O6-benzyl-N9-chloroethylguanine (stimulates NTPase activity with a maximum effect of 350% of control at 0.65 mM, enhances helicase activity up to 220% of control); poly(dA) (1.7-3.3 mM, activation of ATPase activity to 170-180% of control)
Inhibitors (-): 5-fluoro-2-selenocytosine (IC50: 0.075 mM for NTPase reaction, no influence to helicase activity up to a concentration of 0.5 mM); ADP; K+ (above 500 mM); Mg2+ (above 10 mM); Na+ (above 500 mM); O6-benzyl-N7-chloroethylguanine (weak inhibition of NTPase activity, enhances helicase activity); O6-benzylguanine (weak inhibitor of ATPase and helicase activity); oligo(dA)25 (above 0.5 mM, inhibits unwinding reaction); ribavirin-TP (at ATP concentration equal to Km, IC50 of NTPase reaction is 0.4 mM, classical competitive inhibitor with regard to ATP. At ATP and DNA duplex concentrations corresponding to their KM-values an IC50 of 0.12 mM is measured. Inhibition reaches a maximum of 30% of the control at 0.45 mM and is not competitive with regard to ATP)
IC50: 0.075 mM for 5-fluoro-2-selenocytosine (IC50: 0.075 mM for NTPase reaction, no influence to helicase activity up to a concentration of 0.5 mM); 0.12 mM for ribavirin-TP (at ATP concentration equal to Km, IC50 of NTPase reaction is 0.4 mM, classical competitive inhibitor with regard to ATP. At ATP and DNA duplex concentrations corresponding to their KM-values an IC50 of 0.12 mM is measured. Inhibition reaches a maximum of)
KM: 0.0000000047 mM for DNA duplex; 0.0095 mM for ATP
kcat: at optimum Mg2+ and saturating ATP concentrations 1 pmol of enzyme unwinds 5.5 fmol of DNA duplex per s; 133 s-1 for ATP (pH 7.5, 30°C)
Specific activity: 160.8 µmol/min/mg
Source tissue: culture medium (from virus-infected Vero cells)
Subunits: x * 60000, SDS-PAGE
Molecular weight: 60000 Da (x * 60000, SDS-PAGE)
Names used: nucleoside triphosphatase (NTPase)/helicase

Bretner, M.; Baier, A.; Kopanska, K.; Najda, A.; Schoof, A.; Reinholz, M.; Lipniacki, A.; Piasek, A.; Kulikowski, T.; Borowski, P. Synthesis and biological activity of 1H-benzotriazole and 1H-benzimidazole analogues - inhibitors of the NTPase/helicase of HCV and of some related Flaviviridae (2005), Antiviral Chem. Chemother., 16, 315-326.
Organisms: Dengue virus, Hepacivirus C, Japanese encephalitis virus, West Nile virus
Protein: i.e. DENV [Dengue virus]; i.e. HCV [Hepacivirus C]; i.e. JEV [Japanese encephalitis virus]; i.e. WNV [West Nile virus]
Natural substrates and products: ATP + H2O -> ADP + phosphate (NTPase activity) [Dengue virus, Hepacivirus C, West Nile virus, Japanese encephalitis virus]
Substrates and products: multifunctional enzyme showing nucleoside triphosphatase NTPase/RNA helicase and a 5'-RNA triphosphatase RTPase activities [Dengue virus, Hepacivirus C, West Nile virus, Japanese encephalitis virus]
Metals and ions: NaCl (stimulates) [Dengue virus, Hepacivirus C, West Nile virus, Japanese encephalitis virus]
Inhibitors (-): 1-beta-D-ribofuranosyl-1H-benzotriazole [Dengue virus, Hepacivirus C, Japanese encephalitis virus, West Nile virus]; 1-beta-D-ribofuranosyl-4,5,6,7-tetrabromo-1H-benzotriazole [Dengue virus, Hepacivirus C, Japanese encephalitis virus, West Nile virus]; 1-beta-D-ribofuranosyl-4,5,6,7-tetramethyl-1H-benzotriazole [Dengue virus, Hepacivirus C, Japanese encephalitis virus, West Nile virus]; 1-beta-D-ribofuranosyl-4,7-dibromo-1H-benzotriazole [Dengue virus, Hepacivirus C, Japanese encephalitis virus, West Nile virus]; 1-chloroethyl-4,5,6,7-tetrabromo-1H-benzotriazole [Dengue virus, Hepacivirus C, Japanese encephalitis virus, West Nile virus]; 1-ethyl-4,5,6,7-tetrabromo-1H-benzotriazole [Dengue virus, Hepacivirus C, Japanese encephalitis virus, West Nile virus]; 1-hydroxyethyl-4,5,6,7-tetrabromo-1H-benzotriazole [Dengue virus, Hepacivirus C, Japanese encephalitis virus, West Nile virus]; 1-methyl-4,5,6,7-tetrabromo-1H-benzotriazole [Dengue virus, Hepacivirus C, Japanese encephalitis virus, West Nile virus]; 1-propyl-4,5,6,7-tetrabromo-1H-benzotriazole [Dengue virus, Hepacivirus C, Japanese encephalitis virus, West Nile virus]; 2-chloroethyl-4,5,6,7-tetrabromo-1H-benzotriazole [Dengue virus, Hepacivirus C, Japanese encephalitis virus, West Nile virus]; 2-ethyl-4,5,6,7-tetrabromo-1H-benzotriazole [Dengue virus, Hepacivirus C, Japanese encephalitis virus, West Nile virus]; 2-hydroxyethyl-4,5,6,7-tetrabromo-1H-benzotriazole [Dengue virus, Hepacivirus C, Japanese encephalitis virus, West Nile virus]; 2-methyl-4,5,6,7-tetrabromo-1H-benzotriazole [Dengue virus, Hepacivirus C, Japanese encephalitis virus, West Nile virus]; 2-propyl-4,5,6,7-tetrabromo-1H-benzotriazole [Dengue virus, Hepacivirus C, Japanese encephalitis virus, West Nile virus]; 4,5,6,7-tetrabromo-1H-benzotriazole [Dengue virus, Hepacivirus C, Japanese encephalitis virus, West Nile virus]; 5,6-dichloro-1-beta-D-ribofuranosyl-1H-benzotriazole [Dengue virus, Hepacivirus C, Japanese encephalitis virus, West Nile virus]; inhibitor cytotoxicity study, overview [Dengue virus, Hepacivirus C, Japanese encephalitis virus, West Nile virus]
Source tissue: virus from Vero E6 cell culture, excreted to the medium [West Nile virus]
pH optimum: 7.5 (assay at) [Dengue virus, Hepacivirus C, West Nile virus, Japanese encephalitis virus]
Cloning: enzyme expression in Escherichia coli [Dengue virus, Japanese encephalitis virus]; expression of NS3 in Escherichia coli [Hepacivirus C]
Purification: native enzyme from virus Vero E6 cell culture medium by affinity chromatography, ultrafiltration, and gel filtration [West Nile virus]; recombinant enzyme from Escherichia coli [Dengue virus, Japanese encephalitis virus]; recombinant NS3 from Escherichia coli [Hepacivirus C]
Names used: NS3 [Hepacivirus C]; NTPase/helicase [Dengue virus, Hepacivirus C, West Nile virus, Japanese encephalitis virus]

Tanaka, N.; Schwer, B. Characterization of the NTPase, RNA-binding, and RNA helicase activities of the DEAH-box splicing factor Prp22 (2005), Biochemistry, 44, 9795-9803.
Organisms: Saccharomyces cerevisiae
Natural substrates and products: the DEAH-box splicing factor Prp22 is important in the second transesterification step of pre-mRNA splicing and is essential for release of mature mRNA from the splicosome
Substrates and products: ATP + H2O -> ADP + phosphate; CTP + H2O -> CDP + phosphate; dATP + H2O -> dADP + phosphate; dCTP + H2O -> dCDP + phosphate; dGTP + H2O -> dGDP + phosphate; dTTP + H2O -> dTDP + phosphate; GTP + H2O -> GDP + phosphate; DEAH-box splicing factor Prp22 shows NTPase, RNA-binding, and RNA helicase activities, ATP binding leads to dissociation of the protein from RNA, RNA binding activates the NTPase activity; ssDNA + H2O -> ? (removal of gamma-phosphate from nucleotides); ssRNA + H2O -> ? (removal of gamma-phosphate from nucleotides); UTP + H2O -> UDP + phosphate
Metals and ions: Mg2+ (required)
Activators (+): Poly(A) (stimulates the ATP hydrolysis dependent on the chain length, highest activation by poly(A)40 comapred to shorter molecules); RNA (stimulates the ATP hydrolysis dependent on the chain length)
KM: 0.000028 mM for ATP (pH 7.5, 23°C, in presence of poly(A)40); 0.132 mM for GTP (pH 7.5, 23°C); 0.138 mM for ATP (pH 7.5, 23°C); 0.144 mM for dGTP (pH 7.5, 23°C); 0.147 mM for dATP (pH 7.5, 23°C); 0.147 mM for dTTP (pH 7.5, 23°C); 0.179 mM for dCTP (pH 7.5, 23°C); 0.239 mM for CTP (pH 7.5, 23°C); 0.297 mM for UTP (pH 7.5, 23°C)
kcat: 0.04-1.97 s-1 for GTP (pH 7.5, 23°C); 0.057-0.65 s-1 for dATP (pH 7.5, 23°C); 0.5 s-1 for dCTP (pH 7.5, 23°C); 0.93 s-1 for ATP (pH 7.5, 23°C); 0.97 s-1 for CTP (pH 7.5, 23°C); 0.97 s-1 for UTP (pH 7.5, 23°C); 9.03 s-1 for GTP (pH 7.5, 23°C); 10.2 s-1 for dGTP (pH 7.5, 23°C); 10.25 s-1 for ATP (pH 7.5, 23°C); 10.9 s-1 for dTTP (pH 7.5, 23°C); 11.18 s-1 for dATP (pH 7.5, 23°C); 12.57 s-1 for dCTP (pH 7.5, 23°C); 16.67 s-1 for CTP (pH 7.5, 23°C); 17.28 s-1 for UTP (pH 7.5, 23°C)
pH optimum: 7.5 (ssay at)
Temperature optimum: 23 °C (assay at)
Cloning: expression of His-tagged DEAH-box Prp22 protein in Escherichia coli strain BL21(DE3)
Purification: recombinant His-tagged DEAH-box Prp22 protein from Escherichia coli strain BL21(DE3) by nickel affinity chromatography to homogeneity
Names used: DEAH-box Prp22 protein; DEAH-box splicing factor Prp22; NTPase

Horikawa, M.; Kirkman, N.J.; Mayo, K.E.; Mulders, S.M.; Zhou, J.; Bondy, C.A.; Hsu, S.Y.; King, G.J.; Adashi, E.Y. The mouse germ-cell-specific leucine-rich repeat protein NALP14: a member of the NACHT nucleoside triphosphatase family (2005), Biol. Reprod., 72, 879-889.
Organisms: Mus musculus
Protein: female C57BL/6J mice
Source tissue: germ cell; expression pattern of NALP14, overview; ovary (expression in intermediary, primary, and secondary follicles)
Subunits: the enzyme contains a leucine-rich repeat-replete, LRR-replete, conserved in NACHT NTPases, three-dimensional structure
Cloning: gene Nalp14, DNA and amino acid sequence determination and analysis, genomic organization and allelic representation, expression analysis, overview, expression of NALP14 in Escherichia coli strain XL-2 Blue
Names used: germ-cell-specific leucine-rich repeat protein; the protein is a member of the LRR-replete NACHT nucleoside triphosphatase family; NALP14

Rakitina, D.V.; Kantidze, O.L.; Leshchiner, A.D.; Solovyev, A.G.; Novikov, V.K.; Morozov, S.Y.; Kalinina, N.O. Coat proteins of two filamentous plant viruses display NTPase activity in vitro (2005), FEBS Lett., 579, 4955-4960.
Organisms: no activity in tobacco mosaic virus, potato virus A, potato virus X
Protein: PVA, a poteyvirus [potato virus A]; PVX, a potexvirus [potato virus X]
Natural substrates and products: ATP + H2O -> ADP + phosphate [potato virus A, potato virus X]; the coat protein of the plant virus exhibits NTPase activity, the coat proteins are involved in different stages of the viral life cycle such as virion assembyl, replication, movement, vector transmission, and regulation of host defense response [potato virus A, potato virus X]
Substrates and products: the enzyme hydrolyzes ribonucleotides and deoxyribonucleotides [potato virus X]; UTP + H2O -> UDP + phosphate (recombinant enzyme) [potato virus A, potato virus X]
Metals and ions: Ca2+ (activates slightly, much less efficient than Mg2+) [potato virus A]; Ca2+ (activates, less efficient than Mg2+) [potato virus X]; Cu2+ (activates slightly, much less efficient than Mg2+) [potato virus A, potato virus X]; Mg2+ (best metal ion for enzyme activation) [potato virus A, potato virus X]; Mn2+ (activates, less efficient than Mg2+) [potato virus A, potato virus X]; the enzyme is dependent on divalent cations [potato virus A, potato virus X]; Zn2+ (activates slightly, much less efficient than Mg2+) [potato virus A, potato virus X]
Inhibitors (-): EDTA [potato virus A, potato virus X]; rNTP (ribotrinucleotides inhibit the activity with gammaATP) [potato virus A, potato virus X]
Variants: virus C-terminal regions deletion diminishes the ATPase activity [potato virus X]
Cloning: functional overexpression of the His6-tagged coat protein in Escherichia coli [potato virus A, potato virus X]
Purification: recombinant His6-tagged coat protein from Escherichia coli by nickel affinity chromatogryphy [potato virus A, potato virus X]
Names used: NTPase [potato virus A, potato virus X]; PVA coat protein [potato virus A]; PVA CP [potato virus A]; PVx coat protein [potato virus X]; PVX CP [potato virus X]

Aravind, A.L.; Lakshminarayan, I.L.; Leipe, D.D.; Koonin, E.V. A novel family of P-loop NTPases with an unusual phyletic distribution and transmembrane segments inserted within the NTPase domain (2004), Genome Biol., 5, R30.
Organisms: Agrobacterium tumefaciens, Caenorhabditis elegans, Clostridium perfringens, Corynebacterium efficiens, Corynebacterium glutamicum, Cupriavidus metallidurans, Deinococcus radiodurans, Drosophila melanogaster, Escherichia coli, Geobacter sulfurreducens, Homo sapiens, Klebsiella pneumoniae, Leuconostoc mesenteroides, Magnetococcus sp., Magnetococcus sp. mc-1, Nostoc punctiforme, Pseudomonas putida, Rattus norvegicus, Saccharophagus degradans, Staphylococcus epidermidis, Synechocystis sp., Thermotoga maritima, Vibrio parahaemolyticus, Vibrio vulnificus, Anabaena sp.
Protein: PCC 7120 [Anabaena sp.]
Natural substrates and products: NTP + H2O -> NDP + phosphate [Drosophila melanogaster, Escherichia coli, Homo sapiens, Rattus norvegicus, Pseudomonas putida, Caenorhabditis elegans, Leuconostoc mesenteroides, Klebsiella pneumoniae, Corynebacterium glutamicum, Staphylococcus epidermidis, Agrobacterium tumefaciens, Clostridium perfringens, Vibrio parahaemolyticus, Anabaena sp., Synechocystis sp., Thermotoga maritima, Deinococcus radiodurans, Nostoc punctiforme, Cupriavidus metallidurans, Saccharophagus degradans, Geobacter sulfurreducens, Vibrio vulnificus, Corynebacterium efficiens, Magnetococcus sp., Magnetococcus sp. mc-1]
Localisation: membrane [Pseudomonas putida, Leuconostoc mesenteroides, Klebsiella pneumoniae, Corynebacterium glutamicum, Staphylococcus epidermidis, Clostridium perfringens, Vibrio parahaemolyticus, Synechocystis sp., Thermotoga maritima, Nostoc punctiforme, Vibrio vulnificus, Corynebacterium efficiens]; membrane (transmembrane protein) [Escherichia coli, Agrobacterium tumefaciens, Deinococcus radiodurans, Cupriavidus metallidurans, Magnetococcus sp.]; membrane (the enzyme contains two membrane-spanning helices inserted into the N-terminal Walker B motif) [Drosophila melanogaster, Homo sapiens, Rattus norvegicus, Caenorhabditis elegans, Anabaena sp., Saccharophagus degradans, Geobacter sulfurreducens]
Source tissue: neuron [Homo sapiens, Rattus norvegicus]
Subunits: the enzyme has the conserved P-loop NTPase fold, amino acid sequence alignment and structure comparison of KAP NTPases, overview [Drosophila melanogaster, Escherichia coli, Homo sapiens, Rattus norvegicus, Pseudomonas putida, Caenorhabditis elegans, Leuconostoc mesenteroides, Klebsiella pneumoniae, Corynebacterium glutamicum, Staphylococcus epidermidis, Agrobacterium tumefaciens, Clostridium perfringens, Vibrio parahaemolyticus, Anabaena sp., Synechocystis sp., Thermotoga maritima, Deinococcus radiodurans, Nostoc punctiforme, Cupriavidus metallidurans, Saccharophagus degradans, Geobacter sulfurreducens, Vibrio vulnificus, Corynebacterium efficiens, Magnetococcus sp.]
Cloning: phylogenetic tree and analysis of KAP NTPases, overview [Drosophila melanogaster, Escherichia coli, Homo sapiens, Rattus norvegicus, Pseudomonas putida, Caenorhabditis elegans, Leuconostoc mesenteroides, Klebsiella pneumoniae, Corynebacterium glutamicum, Staphylococcus epidermidis, Agrobacterium tumefaciens, Clostridium perfringens, Vibrio parahaemolyticus, Anabaena sp., Synechocystis sp., Thermotoga maritima, Deinococcus radiodurans, Nostoc punctiforme, Cupriavidus metallidurans, Saccharophagus degradans, Geobacter sulfurreducens, Vibrio vulnificus, Corynebacterium efficiens, Magnetococcus sp.]
Names used: ankyrin repeat-rich membrane spanning protein [Homo sapiens, Rattus norvegicus]; KAP NTPase [Drosophila melanogaster, Escherichia coli, Homo sapiens, Rattus norvegicus, Pseudomonas putida, Caenorhabditis elegans, Leuconostoc mesenteroides, Klebsiella pneumoniae, Corynebacterium glutamicum, Staphylococcus epidermidis, Agrobacterium tumefaciens, Clostridium perfringens, Vibrio parahaemolyticus, Anabaena sp., Synechocystis sp., Thermotoga maritima, Deinococcus radiodurans, Nostoc punctiforme, Cupriavidus metallidurans, Saccharophagus degradans, Geobacter sulfurreducens, Vibrio vulnificus, Corynebacterium efficiens, Magnetococcus sp.]; Kidins220 [Homo sapiens, Rattus norvegicus]; kinase D interacting substance of 220 kDa [Homo sapiens, Rattus norvegicus]; the enzyme belongs to the KAP family of NTPases [Drosophila melanogaster, Escherichia coli, Homo sapiens, Rattus norvegicus, Pseudomonas putida, Caenorhabditis elegans, Leuconostoc mesenteroides, Klebsiella pneumoniae, Corynebacterium glutamicum, Staphylococcus epidermidis, Agrobacterium tumefaciens, Clostridium perfringens, Vibrio parahaemolyticus, Anabaena sp., Synechocystis sp., Thermotoga maritima, Deinococcus radiodurans, Nostoc punctiforme, Cupriavidus metallidurans, Saccharophagus degradans, Geobacter sulfurreducens, Vibrio vulnificus, Corynebacterium efficiens, Magnetococcus sp.]; NTPase [Drosophila melanogaster, Escherichia coli, Homo sapiens, Rattus norvegicus, Pseudomonas putida, Caenorhabditis elegans, Leuconostoc mesenteroides, Klebsiella pneumoniae, Corynebacterium glutamicum, Staphylococcus epidermidis, Agrobacterium tumefaciens, Clostridium perfringens, Vibrio parahaemolyticus, Anabaena sp., Synechocystis sp., Thermotoga maritima, Deinococcus radiodurans, Nostoc punctiforme, Cupriavidus metallidurans, Saccharophagus degradans, Geobacter sulfurreducens, Vibrio vulnificus, Corynebacterium efficiens, Magnetococcus sp.]; P-loop NTPase [Drosophila melanogaster, Escherichia coli, Homo sapiens, Rattus norvegicus, Pseudomonas putida, Caenorhabditis elegans, Leuconostoc mesenteroides, Klebsiella pneumoniae, Corynebacterium glutamicum, Staphylococcus epidermidis, Agrobacterium tumefaciens, Clostridium perfringens, Vibrio parahaemolyticus, Anabaena sp., Synechocystis sp., Thermotoga maritima, Deinococcus radiodurans, Nostoc punctiforme, Cupriavidus metallidurans, Saccharophagus degradans, Geobacter sulfurreducens, Vibrio vulnificus, Corynebacterium efficiens, Magnetococcus sp.]